Aminobenzoate degradation - Dolosigranulum pigrum in Dolosigranulum pigrum
Subsystem of iDPM21RW: Model of Dolosigranulum pigrum 83VPs KB5 (BioModels MODEL2012220003), a genome-scale metabolic model of Dolosigranulum pigrum. It holds 2 reactions and 1 gene.

reaction | equation | compartment | EC | gene rule | PMID
Benzoate CoA ligase | ATP + CoA + 4 H+ + Benzoate -> AMP + Diphosphate + Benzoyl-CoA | cytosol | 6.2.1.25 | - | -
3-hydroxyacyl-CoA dehydratase (3-hydroxybutanoyl-CoA) | (S)-3-Hydroxybutanoyl-CoA <-> Crotonoyl-CoA + H2O | cytosol | 4.2.1.55, 4.2.1.150, 4.2.1.17 | WP_112778781.1 | -